Organism: Chloroflexia
Source: RegPrecise 3
Regulator type: Transcription factor
Genomes: Herpetosiphon aurantiacus ATCC 23779 (9 genes); Roseiflexus sp. RS-1 (2 genes); Roseiflexus castenholzii DSM 13941 (2 genes); Chloroflexus sp. Y-400-fl (9 genes)
Most common sites: GTAATGGTTCATTGGGTTAACAA, TAGTAAATTCATTGGAATAAGTT, TTGTCAGTTCACTGAACTAATGA, TTGTCAGTTCAATGGACTAACAC, TTGTTAGTTCATTGGACTATCTA

Regulated gene orthologs, most conserved first:
- nagR (Predicted N-acetyl-glucosamine repressor, ROK family): 4 of 4 genomes (Haur_1182, RoseRS_4247, Rcas_0477, Chy400_1208)
- nagB (Glucosamine-6-phosphate deaminase [isomerizing], alternative (EC 3.5.99.6)): 2 of 4 genomes (Haur_1174, Chy400_1216)
- Rcas_0478 (Predicted N-acetylglucosamine ABC transporter, sugar-binding component): 2 of 4 genomes (RoseRS_4248, Rcas_0478)
- nagK (Predicted N-acetyl-glucosamine kinase, ROK family (EC 2.7.1.59)): 1 of 4 genomes (Haur_1181)
- chbA (Predicted chitobiose ABC transporter, periplasmic component): 1 of 4 genomes (Haur_1180)
- chbB (Predicted chitobiose ABC transporter, permease component 1): 1 of 4 genomes (Haur_1179)
- chbC (Predicted chitobiose ABC transporter, permease component 2): 1 of 4 genomes (Haur_1178)
- hex (Beta-hexosaminidase (EC 3.2.1.52)): 1 of 4 genomes (Haur_1177)
- nagA (N-acetylglucosamine-6-phosphate deacetylase (EC 3.5.1.25)): 1 of 4 genomes (Haur_1175)
- age (N-acylglucosamine 2-epimerase (EC 5.1.3.8)): 1 of 4 genomes (Chy400_1209)
- chiE (Predicted chitobiose ABC transport system, sugar-binding protein (Thermotoga-like)): 1 of 4 genomes (Chy400_1211)
- chiF (Predicted chitobiose ABC transport system, permease protein 1 (Thermotoga-like)): 1 of 4 genomes (Chy400_1212)
- chiG (Predicted chitobiose ABC transport system, permease protein 2 (Thermotoga-like)): 1 of 4 genomes (Chy400_1213)
- hex2 (Beta-hexosaminidase): 1 of 4 genomes (Chy400_1215)

Regulog: NagR - Chloroflexia
Biological process: N-acetylglucosamine utilization
Effector: N-acetylglucosamine
Regulator family: ROK
